MNXR203393: reaction in the MetaNetX namespace

Reaction: glycine + a 2-oxocarboxylate = an L-alpha-amino acid + glyoxylate
Not balanced or not checked.
Compounds:
- glycine (MNXM29; chebi:57305), C2H5NO2, charge 0, SMILES [NH3+]CC(=O)[O-]
- a 2-oxocarboxylate (MNXM730322; chebi:35179), C2O3*, charge -1, SMILES [*]C(=O)C(=O)[O-]
- an L-alpha-amino acid (MNXM381; chebi:59869), C2H4NO2*, charge 0, SMILES [*][C@H]([NH3+])C(=O)[O-]
- glyoxylate (MNXM69; chebi:36655), C2HO3, charge -1, SMILES O=CC(=O)[O-]

The same reaction in each source database:
- Rhea 81619: an L-alpha-amino acid + glyoxylate = a 2-oxocarboxylate + glycine
